Text mining of the figure suggests these Homo sapiens genes: CHUK, TRAF6, IKBKB, IKBKG, NFKB1, NR2C2

Caption: NF-κB activation pathway. The diagram illustrates essential components of the NF-κB pathway. Briefly, stimulus induces recruitment of adaptor proteins and ligases, such as TNF-r Associated Factor-6 (TRAF6). TRAF6 is polyubiquitinated and acts as a ubiquitin ligase facilitating recruitment of other signaling molecules, notably the serine kinase TAK1 and its adaptor proteins TAB1/2. Aided by the polyubiquitination network, NEMO and its IKK1 and IKK2 partners are recruited to the TRAF6-TAK1 complex. TAK1 then phosphorylates IKK2 which in turn phosphorylates IκB leading to its degradation and translocation of NF-κB subunits to the nucleus (N) to initiate transcription.
Paper: Lysine392, a K63-linked Ubiquitination Site in NEMO, Mediates Inflammatory Osteoclastogenesis and Osteolysis. M. Alhawagri, et al. J Orthop Res. ;30(4):554-560. PMC3272311, F1
Pathway figure: NFKB activation pathway
